MNXR192516: reaction in the MetaNetX namespace

Reaction: hexadecanoate (MNXM108) + 2 Fe(II)-[cytochrome b5] (MNXM1090125) + O2 (MNXM735438) = 2 Fe(III)-[cytochrome b5] (MNXM1090126) + (R)-2-hydroxyhexadecanoate (MNXM1364280) + H2O (WATER)
Not balanced or not checked.

The same reaction in each source database:
- Rhea 38551: hexadecanoate + 2 Fe(II)-[cytochrome b5] + O2 + 2 H(+) = (R)-2-hydroxyhexadecanoate + 2 Fe(III)-[cytochrome b5] + H2O
